MNXR172465: reaction in the MetaNetX namespace

Reaction: 3-O-beta-D-Glucopyranosyl-sn-1,2-dioleoylglycerol + UDP-galactose = 3-O-beta-(D-Galactopyranosyl-beta(1->6)-D-glucopyranosyl)-sn-1,2-dioleoylglycerol + UDP
Not balanced or not checked.
Compounds:
- 3-O-beta-D-Glucopyranosyl-sn-1,2-dioleoylglycerol (MNXM1099925; sabiorkM:30489)
- UDP-galactose (MNXM1099927; sabiorkM:30491)
- 3-O-beta-(D-Galactopyranosyl-beta(1->6)-D-glucopyranosyl)-sn-1,2-dioleoylglycerol (MNXM1099928; sabiorkM:30492)
- UDP (MNXM1102128; chebi:58223), C9H11N2O12P2, charge -3, SMILES O=C1C=CN([C@@H]2O[C@H](COP(=O)([O-])OP(=O)([O-])[O-])[C@@H](O)[C@H]2O)C(=O)N1
EC numbers: 2.4.1

The same reaction in each source database:
- SABIO-RK 14629: 3-O-beta-D-Glucopyranosyl-sn-1,2-dioleoylglycerol + UDP-galactose = UDP + 3-O-beta-(D-Galactopyranosyl-beta(1->6)-D-glucopyranosyl)-sn-1,2-dioleoylglycerol
